C2c-C5a:N2b+*-*+O5a:C1a+C1a-C1a+C1a
KEGG reaction class RC00999 (atom-type changes at the reaction centre, the different atoms and the matched atoms)

## Substrate-product pairs
* Acetone / Acetone oxime

## Reactions
* Pyruvate oxime + Acetone <=> Pyruvate + Acetone oxime (R03796)
